MNXR121061: alpha-methylacyl-CoA racemase

Reaction: (25R)-3-oxocholest-4-en-26-oyl-CoA = (25S)-3-oxocholest-4-en-26-oyl-CoA
Mass and charge balanced.
Compounds:
- (25R)-3-oxocholest-4-en-26-oyl-CoA (MNXM163944; chebi:146202), C48H72N7O18P3S, charge -4, SMILES C[C@H](CCC[C@@H](C)[C@H]1CC[C@H]2[C@@H]3CCC4=CC(=O)CC[C@]4(C)[C@H]3CC[C@]12C)C(=O)SCCNC(=O)CCNC(=O)[C@H](O)C(C)(C)COP(=O)([O-])OP(=O)([O-])OC[C@H]1O[C@@H](N2C=NC3=C2N=CN=C3N)[C@H](O)[C@@H]1OP(=O)([O-])[O-]
- (25S)-3-oxocholest-4-en-26-oyl-CoA (MNXM737007; chebi:83819), C48H72N7O18P3S, charge -4, SMILES C[C@H](CCC[C@H](C)C(=O)SCCNC(=O)CCNC(=O)[C@H](O)C(C)(C)COP(=O)([O-])OP(=O)([O-])OC[C@H]1O[C@@H](N2C=NC3=C2N=CN=C3N)[C@H](O)[C@@H]1OP(=O)([O-])[O-])[C@H]1CC[C@H]2[C@@H]3CCC4=CC(=O)CC[C@]4(C)[C@H]3CC[C@]12C
EC numbers: 5.1.99.4 (alpha-methylacyl-CoA racemase)

The same reaction in each source database:
- MetaCyc RXN-17645: (25S)-3-oxocholest-4-en-26-oyl-CoA <=> (25R)-3-oxocholest-4-en-26-oyl-CoA
- Rhea 63172: (25S)-3-oxocholest-4-en-26-oyl-CoA = (25R)-3-oxocholest-4-en-26-oyl-CoA
- ModelSEED rxn42714: 3-oxocholest-4-en-26-oyl-CoA = (25R)-3-oxocholest-4-en-26-oyl-CoA
